MNXR188604: 25/26-Hydroxycholesterol 7Alpha-Hydroxylase

Reaction: (25R)-cholest-5-en-3beta,7alpha,26-triol (MNXM1104086) + NADP(+) (MNXM5) + H2O (WATER) = 26-hydroxycholesterol (MNXM1363871) + H(+) (MNXM1) + O2 (MNXM735438) + NADPH (MNXM738702)
Mass and charge balanced.
Compounds:
- (25R)-cholest-5-en-3beta,7alpha,26-triol (MNXM1104086; chebi:76592), C27H46O3, charge 0, SMILES C[C@@H](CO)CCC[C@@H](C)[C@H]1CC[C@H]2[C@@H]3[C@H](O)C=C4C[C@@H](O)CC[C@]4(C)[C@H]3CC[C@]12C
- NADP(+) (MNXM5; chebi:58349), C21H25N7O17P3, charge -3, SMILES NC(=O)C1=CC=C[N+]([C@@H]2O[C@H](COP(=O)([O-])OP(=O)([O-])OC[C@H]3O[C@@H](N4C=NC5=C4N=CN=C5N)[C@H](OP(=O)([O-])[O-])[C@@H]3O)[C@@H](O)[C@H]2O)=C1
- H2O (WATER; mnx:WATER), H2O, charge 0, SMILES [H]O[H]
- 26-hydroxycholesterol (MNXM1363871; chebi:17703), C27H46O2, charge 0, SMILES CC(CO)CCC[C@@H](C)[C@H]1CC[C@H]2[C@@H]3CC=C4C[C@@H](O)CC[C@]4(C)[C@H]3CC[C@]12C
- H(+) (MNXM1; mnx:PROTON), H, charge 1, SMILES [H+]
- O2 (MNXM735438; chebi:15379), O2, charge 0, SMILES O=O
- NADPH (MNXM738702; chebi:57783), C21H26N7O17P3, charge -4, SMILES NC(=O)C1=CN([C@@H]2O[C@H](COP(=O)([O-])OP(=O)([O-])OC[C@H]3O[C@@H](N4C=NC5=C4N=CN=C5N)[C@H](OP(=O)([O-])[O-])[C@@H]3O)[C@@H](O)[C@H]2O)C=CC1
EC numbers: 1.14.13.100 (Transferred entry: 1.14.14.29); 1.14.13.17 (Transferred entry: 1.14.14.23); 1.14.13.60 (Transferred entry: 1.14.14.29)

The same reaction in each source database:
- BiGG HMR_1765 (25/26-Hydroxycholesterol 7Alpha-Hydroxylase): H2O H2O + Nicotinamide adenine dinucleotide phosphate + 7-alpha,27-Dihydroxycholesterol = H+ + Nicotinamide adenine dinucleotide phosphate - reduced + O2 O2 + 27-Hydroxycholesterol
- BiGG P4507B12r (Oxysterol 7alpha-hydroxylase): H2O H2O + Nicotinamide adenine dinucleotide phosphate + 7-alpha,27-Dihydroxycholesterol = H+ + Nicotinamide adenine dinucleotide phosphate - reduced + O2 O2 + 27-Hydroxycholesterol
- BiGG RE1803C (RE1803): H2O H2O + Nicotinamide adenine dinucleotide phosphate + 7-alpha,27-Dihydroxycholesterol = H+ + Nicotinamide adenine dinucleotide phosphate - reduced + O2 O2 + 27-Hydroxycholesterol
- ModelSEED rxn03499 (cholest-5-ene-3beta,27-diol,NADPH:oxygen oxidoreductase (7alpha-hydroxylating); (7alpha-hydroxylating); 25-hydroxycholesterol 7alpha-hydroxylase; 25-hydroxycholesterol 7alpha-monooxygenase; 27-hydroxycholesterol,NADPH:oxygen oxidoreductase; CYP7B1; CYP7B1 oxysterol 7alpha-hydroxylase; R07372; cholest-5-ene-3beta,25-diol,NADPH:oxygen oxidoreductase (7alpha-hydroxylating); cholest-5-ene-3beta,27-diol,NADPH:oxygen oxidoreductase): NADPH + O2 + H+ + 26-Hydroxycholesterol = H2O + NADP + 7alpha,27-Dihydroxycholesterol
- VMH HMR_1765: O2 + h + Nicotinamide adenine dinucleotide phosphate - reduced + 27-Hydroxycholesterol => Water + Nicotinamide adenine dinucleotide phosphate + 7alpha,26-dihydroxycholesterol
